A KEGG ortholog group

Reactions catalysed:
- ATP + L-Glutamate <=> ADP + L-Glutamyl 5-phosphate (R00239)

Pathways:
- Arginine and proline metabolism (map00330)
- Carbapenem biosynthesis (map00332)
- Metabolic pathways (map01100)
- Biosynthesis of secondary metabolites (map01110)
- Biosynthesis of amino acids (map01230)

Modules:
- Proline biosynthesis, glutamate => proline (M00015)

Functional classification:
- Enzymes > 2. Transferases > 2.7  Transferring phosphorus-containing groups > 2.7.2  Phosphotransferases with a carboxy group as acceptor > 2.7.2.11  this ortholog

The ortholog described above: glutamate 5-kinase
KEGG ortholog K00931
Symbol: proB
EC: 2.7.2.11

Genes in model organisms:
- Saccharomyces cerevisiae (budding yeast): PRO1, YHR033W
- Escherichia coli K-12 MG1655: proB
- Bacillus subtilis subsp. subtilis 168: proB, proJ
- Schizosaccharomyces pombe (fission yeast): pro2
- Mycobacterium tuberculosis H37Rv: proB
- Pseudomonas aeruginosa PAO1: proB
- Synechocystis sp. PCC 6803: proB

Cross-references:
- COG: COG0263
- GO: 0004349

References:
- Li W and Brandriss MC. Proline biosynthesis in Saccharomyces cerevisiae: molecular analysis of the PRO1 gene, which encodes gamma-glutamyl kinase. J Bacteriol 174:4148-56 (1992) PMID:1350780
- Smith CJ et al. Purification and characteristics of a gamma-glutamyl kinase involved in Escherichia coli proline biosynthesis. J Bacteriol 157:545-51 (1984) PMID:6319365
